Schematic diagram of ginsenoside Rh2 inhibiting IL-6/JAK2/STAT3 signaling pathway in TNBC cells
Ginsenoside Rh2 regulates triple-negative breast cancer proliferation and apoptosis via the IL-6/JAK2/STAT3 pathway. Rumeng Ding, et al. Front Pharmacol. 2024;15(NA). PMC11751231, F10

A schematic diagram of ginsenoside Rh2 inhibiting IL-6/JAK2/STAT3 signaling pathway in TNBC cells. Cytokine IL-6 initiates the intracellular IL-6/JAK2/STAT3 signaling pathway by binding to the receptor IL-6R on the surface of the cell membrane. Ginsenoside Rh2 can suppress the secretion of IL-6 by TNBC cells and thus inhibits the activation of IL-6/JAK2/STAT3. Furthermore, ginsenoside Rh2 also can induce the apoptosis of TNBC cells by decreasing the expression of anti-apoptotic proteins Bcl-2 and Bcl-xL. In addition, ginsenoside Rh2 can also inhibit the expression of protein kinases AMPK-alpha1 and PKA-Cα, which directly or indirectly regulates the JAK2/STAT3 pathway
